Hepatocarcinogenesis enabled by ptena Drer
Organism: Danio rerio
Type: Gene Ontology causal activity model
Gene products: ptena

Activities:
1. activity of ptena [PMID 34416907]
   is causally upstream of or within hepatocyte proliferation [PMID 34416907]